NGEF
Organism: Homo sapiens
Identifier: Q8N5V2
Protein name: Ephexin-1

Regulation collected from pathway and interaction resources:
- EPHA4 (Ephrin type-A receptor 4) activates NGEF [HPRD, PhosphoPoint, SPIKE, SignaLink3, Wang; PMID 11336673, 16189514, 21071413, 23331499]
- HCK (Tyrosine-protein kinase HCK) activates NGEF [Lit-BM-17, NCI-PID, Wang; PMID 25814554, 11336673, 15848799]
- BLK (Tyrosine-protein kinase Blk) activates NGEF [NCI-PID, Wang; PMID 11336673, 15848799]
- CDK5 (Cyclin-dependent kinase 5) activates NGEF [REACH, SIGNOR; PMID 20543890, 28769056]
- FGR (Tyrosine-protein kinase Fgr) activates NGEF [NCI-PID, Wang; PMID 11336673, 15848799]
- FYN (Tyrosine-protein kinase Fyn) activates NGEF [NCI-PID, Wang; PMID 11336673, 15848799]
- LCK (Tyrosine-protein kinase Lck) activates NGEF [NCI-PID, Wang; PMID 11336673, 15848799]
- LYN (Tyrosine-protein kinase Lyn) activates NGEF [NCI-PID, Wang; PMID 11336673, 15848799]
- SRC (Proto-oncogene tyrosine-protein kinase Src) activates NGEF [NCI-PID, Wang; PMID 11336673, 15848799]
- YES1 (Tyrosine-protein kinase Yes) activates NGEF [NCI-PID, Wang; PMID 11336673, 15848799]
- Signalling regulators without a cited paper, each activates NGEF: ELK3, EPHB1 [KEGG]; EPHA2 [KEGG, Wang]
- AR (Androgen receptor) regulates transcription of NGEF [HTRIdb; PMID 20610535]
- Binding partners, no direction known: ATP5F1C [HPRD, SPIKE; PMID 16169070]

Intercellular roles and location: intracellular
SignaLink pathways: Receptor tyrosine kinase